The putative swainsonine biosynthetic pathway in A
Transcriptome Profiles of Alternaria oxytropis Provides Insights into Swainsonine Biosynthesis. Xin Li, et al. Sci Rep. 2019;9:6021. PMC6465336, F6

The putative swainsonine biosynthetic pathway in A. oxytropis. Enzymes involved in this pathway: LYS2/LYS9/lysDH: saccharopine dehydrogenase (NADP+, L-glutamate forming) [EC:1.5.1.10]; AASS: alpha-aminoadipic semialdehyde synthase [EC:1.5.1.8 1.5.1.9]; dpkA/lhpD:delta1-piperideine-2-carboxylate reductase [EC:1.5.1.21]; dpkA:lysine 6-dehydrogenase [EC:1.4.1.18]; lhpI: 1-piperideine-2-carboxylate/1-pyrroline-2-carboxylate reductase [NAD(P)H] [EC:1.5.1.1]; PIPOX: sarcosine oxidase/L-pipecolate oxidase [EC:1.5.3.1 1.5.3.7].

Possible Homo sapiens genes, matched automatically to the figure's text: AASS, AASDH, PIPOX, TCEA1
